A compound

[Properties]
- Formula: C17H9NO3
- Exact mass: 275.0582
- Mol weight: 275.26

This compound is 3-Nitrobenzanthrone.
KEGG compound C20824
Also called: 3-Nitro-7H-benzo[d,e]anthracen-7-one

[Cross-references]
- CAS: 17117-34-9
- PubChem: 254741290
